Automatic matches of the figure's words to Homo sapiens gene names (unchecked): MMP9, MTOR, CDK2, APC, BCL2, APAF1
Automatic matches of the figure's words to Mus musculus gene names (unchecked): Mmp9, Mtor, Cdk2, Apc, Bcl2, Apaf1

Caption: Mechanism of cancer cell death induced by Apoptin. DNA damage response (DDR) and T108 phosphorylation promote nuclear localization of Apoptin. Once phosphorylated, activated Apoptin starts to accumulate within the nucleus. Nuclear localization and accumulation of Apoptin thus prevent the dividing cancer cells from repairing their DNA lesions, forcing them to undergo apoptosis. Apoptin also promotes depolymerization of HSF1 trimers and inhibits HSP70 transcription. This in turn downregulates MMP-9 expression via RTK/PI3K/Akt/mTOR reducing cell viability, migration, and invasion. It also induces apoptosis via mitochondrial pathway (by activating Nur77 and Bcl2 or Cyt-C and AIF release), or through G2/M checkpoint arrest (in association with Plk and Cyclin B1). Features in the image are not to scale. Red font color depicts activation of the protein mentioned.
Paper: Apoptin as a Tumor-Specific Therapeutic Agent: Current Perspective on Mechanism of Action and Delivery Systems. Waseem Akram Malla, et al. Front Cell Dev Biol. 2020;8:524. PMC7330108, F2
Pathway figure: Cancer cell death induced by Apoptin
